Organism: Paracoccus denitrificans PD1222
Source: RegPrecise 3
Regulator type: RNA regulatory element
Size: 1 genes in 1 operons
Method: comparative genomics reconstruction; positions are relative to the first gene's start codon

Regulated operons:
- ribH2. Element: CGTGTTCTCGGGGCG... at -198 (score 113.6). Genes: ribH2 (Pden_4679): 6,7-dimethyl-8-ribityllumazine synthase (EC 2.5.1.9).

Regulon: FMN regulon
Biological process: Riboflavin biosynthesis
Effector: Flavin mononucleotide
Regulator family: RF00050
Regulog: FMN - Rhodobacterales
